dimethyl sulfide,NADH:oxygen oxidoreductase (S-oxidizing)
KEGG reaction R12319

Equation
Dimethyl sulfide + NADH + H+ + Oxygen <=> Dimethyl sulfoxide + NAD+ + H2O

Compounds
- H2O (C00001, H2O)
- NAD+ (C00003, C21H28N7O14P2)
- NADH (C00004, C21H29N7O14P2)
- Oxygen (C00007, O2)
- H+ (C00080, H)
- Dimethyl sulfide (C00580, C2H6S)
- Dimethyl sulfoxide (C11143, C2H6OS)

Substrate-product pairs
- Dimethyl sulfide / Dimethyl sulfoxide (RC02555)

Enzymes
- assimilatory dimethylsulfide S-monooxygenase (EC 1.14.13.245)
